Ibuprofen
Rattus norvegicus, Comparative Toxicogenomics Database, MeSH D007052

Ibuprofen results in decreased expression of mRNA:
- Cers5, Ctsc, Eif1, Hspa5, Htatip2, Iars1, Il17rb, Mafg, Nedd9, Pdia5, Pdlim1, Pmepa1, Podxl, Sars1, Sesn1, Sik1, Taldo1, Tfe3, Vars1, Wars1 (PMID 25596134)
- Asic1, Asic2, Asic3, Calca (PMID 11588175)
- Ptgs1, Ptgs2 (PMID 10697514)
- Bace1 (PMID 16407166)
- Pxn (PMID 16463375)

Ibuprofen results in increased expression of mRNA:
- Abcb9, Acsl1, Aifm2, Bnip3, Cmbl, Dnajc5b, Dnmbp, Dpp9, Me1, Pank1, Pdk4, Plin2, Pygl, Sat1, Slc25a20, Tiparp (PMID 25596134)
- Ezh2, Tet1 (PMID 29665328)
- Cdkn1a (PMID 15099639)
- Il1rn (PMID 15837124)
- Nos2 (PMID 11545620)
- Ppara (PMID 29222744)
- Ptgs2 (PMID 18096423)

Ibuprofen results in increased expression of protein:
- Gstt1, Gstt2 (PMID 9729437)
- Agt (PMID 18096423)
- Cdkn1a (PMID 15099639)
- Igf1 (PMID 16799050)
- Tnf (PMID 21121909)

Ibuprofen affects the activity of protein:
- Ahr, Pparg (PMID 25596134)

Ibuprofen results in decreased activity of protein:
- Asic1 (PMID 11588175)
- Slco1a1 (PMID 11883641)

Ibuprofen results in increased activity of protein:
- Nos2 (PMID 11837731)
- Nr3c1 (PMID 15700047)

Ibuprofen analog results in increased activity of protein:
- Ppara, Pparg (PMID 11755111)

Ibuprofen results in decreased expression of protein:
- Pxn (PMID 16463375)
- Vegfa (PMID 16799050)

Ibuprofen analog results in decreased activity of protein:
- Faah (PMID 17397826)

Ibuprofen affects the expression of protein:
- Il1b (PMID 21121909)

Ibuprofen results in decreased phosphorylation of protein:
- Rb1 (PMID 15099639)

Ibuprofen results in decreased expression of mRNA alternative form:
- Vegfa (PMID 16799050)

Interactions in context:
- ACSL1 protein results in increased metabolism of Ibuprofen (PMID 10725307)
- ACSL6 protein results in increased metabolism of Ibuprofen (PMID 10725307)
- Ibuprofen inhibits the reaction [APP protein results in increased uptake of Calcium] (PMID 18648507)
- Ibuprofen inhibits the reaction [Streptozocin results in decreased expression of CAMK2A mRNA] (PMID 24333387)
- Ibuprofen inhibits the reaction [Streptozocin results in decreased expression of CAMK2A protein] (PMID 24333387)
- Ibuprofen inhibits the reaction [Staurosporine results in increased activity of CASP3 protein] (PMID 11296547)
- Ibuprofen inhibits the reaction [Streptozocin results in increased activity of CASP3 protein] (PMID 24333387)
- Ibuprofen inhibits the reaction [Streptozocin results in increased expression of CASP3 mRNA] (PMID 24333387)
- Ibuprofen inhibits the reaction [Homocysteine results in increased expression of CCL5 protein] (PMID 39357784)
- Ibuprofen analog inhibits the reaction [3-(2-hydroxy-4-(1,1-dimethylheptyl)phenyl)-4-(3-hydroxypropyl)cyclohexanol binds to CNR1 protein] (PMID 17397826)
- Ibuprofen inhibits the reaction [Lipopolysaccharides results in increased expression of CXCL2 protein] (PMID 11545620)
- Ibuprofen inhibits the reaction [Streptozocin results in decreased expression of DLG4 protein] (PMID 24333387)
- Ibuprofen inhibits the reaction [Streptozocin results in decreased expression of DLGAP2 mRNA] (PMID 24333387)
- [Ibuprofen co-treated with Dexamethasone] results in decreased expression of FGF15 mRNA (PMID 29222744)
- Ibuprofen inhibits the reaction [Streptozocin results in increased expression of GFAP mRNA] (PMID 24333387)
- Ibuprofen inhibits the reaction [Streptozocin results in increased expression of GFAP protein] (PMID 24333387)
- [Ibuprofen co-treated with Eucalyptol] inhibits the reaction [ammonium acetate results in increased expression of IL1B mRNA] (PMID 36346500)
- Ibuprofen inhibits the reaction [ammonium acetate results in increased expression of IL1B mRNA] (PMID 36346500)
- Ibuprofen results in increased expression of and results in increased secretion of IL1RN protein (PMID 15837124)
- [Ibuprofen co-treated with Eucalyptol] inhibits the reaction [ammonium acetate results in increased expression of IL6 mRNA] (PMID 36346500)
- Ibuprofen inhibits the reaction [ammonium acetate results in increased expression of IL6 mRNA] (PMID 36346500)
- Ibuprofen inhibits the reaction [Streptozocin results in increased expression of ITGAM mRNA] (PMID 24333387)
- Ibuprofen inhibits the reaction [Streptozocin results in increased expression of ITGAM protein] (PMID 24333387)
- [Ibuprofen co-treated with Carbon Tetrachloride] results in increased expression of and results in increased cleavage of MMP13 protein (PMID 21360558)
- [Ibuprofen co-treated with Carbon Tetrachloride] results in increased expression of MMP2 protein (PMID 21360558)
- [Ibuprofen co-treated with Carbon Tetrachloride] results in increased expression of MMP9 protein (PMID 21360558)
- Ibuprofen inhibits the reaction [Carrageenan results in increased expression of MPO protein] (PMID 25451575)
- [Dexamethasone co-treated with Ibuprofen] results in increased expression of PPARA mRNA (PMID 29222744)
- Ibuprofen inhibits the reaction [Carbon Tetrachloride results in increased expression of PTGS2 protein] (PMID 21360558)
- Ibuprofen inhibits the reaction [endotoxin, Escherichia coli promotes the reaction [PTGS2 protein results in increased chemical synthesis of Dinoprostone]] (PMID 16997862)
- Ibuprofen inhibits the reaction [endotoxin, Escherichia coli results in increased expression of PTGS2 protein] (PMID 16997862)
- Ibuprofen inhibits the reaction [lipopolysaccharide, Escherichia coli O111 B4 promotes the reaction [PTGS2 protein results in increased chemical synthesis of Dinoprostone]] (PMID 16997862)
- Ibuprofen inhibits the reaction [lipopolysaccharide, Escherichia coli O111 B4 results in increased expression of PTGS2 protein] (PMID 16997862)
- Ibuprofen inhibits the reaction [SLC22A19 protein affects the transport of estrone sulfate] (PMID 16079298)
- Ibuprofen inhibits the reaction [SLCO1A1 protein results in increased uptake of estradiol-17 beta-glucuronide] (PMID 11883641)
- Ibuprofen inhibits the reaction [Carbon Tetrachloride results in increased expression of TGFB1 protein] (PMID 21360558)
- Ibuprofen inhibits the reaction [Freund's Adjuvant results in increased expression of TNF protein] (PMID 32289289)
- Ibuprofen inhibits the reaction [Lipopolysaccharides results in increased expression of TNF protein] (PMID 11545620)
- Ibuprofen inhibits the reaction [Streptozocin results in increased expression of TNF protein] (PMID 24333387)
- UGT2B1 protein results in increased glucuronidation of Ibuprofen (PMID 8302279)

Effects on cell and tissue processes:
- Ibuprofen inhibits the reaction [Streptozocin results in increased astrocyte activation], in Cerebral Cortex (PMID 24333387)
- Ibuprofen inhibits the reaction [Freund's Adjuvant results in increased behavioral response to pain] (PMID 32289289)
- Ibuprofen results in increased cell death, in Achilles Tendon, Cells, Cultured (PMID 15099639)
- Ibuprofen inhibits the reaction [Freund's Adjuvant results in decreased erythrocyte homeostasis], in Blood (PMID 32289289)
- [Ibuprofen co-treated with Carbon Tetrachloride] results in increased glutathione metabolic process, in Liver (PMID 21360558)
- [[Ibuprofen co-treated with Carbon Tetrachloride] results in increased glutathione metabolic process] which results in increased abundance of Glutathione, in Liver (PMID 21360558)
- Ibuprofen results in increased glutathione metabolic process, in Liver (PMID 21360558)
- [Ibuprofen results in increased glutathione metabolic process] which results in increased abundance of Glutathione, in Liver (PMID 21360558)
- Ibuprofen inhibits the reaction [Freund's Adjuvant results in decreased leukocyte homeostasis], in Blood (PMID 32289289)
- Ibuprofen inhibits the reaction [Carbon Tetrachloride results in increased lipid oxidation], in Liver (PMID 21360558)
- Ibuprofen inhibits the reaction [[Carbon Tetrachloride results in increased lipid oxidation] which results in increased abundance of Malondialdehyde], in Liver (PMID 21360558)
- Ibuprofen results in decreased membrane lipid catabolic process, in Microsomes, Liver (PMID 2116696)
- [Ibuprofen co-treated with Eucalyptol] inhibits the reaction [ammonium acetate affects memory] (PMID 36346500)
- Ibuprofen inhibits the reaction [ammonium acetate affects memory] (PMID 36346500)
- Ibuprofen results in decreased mitotic cell cycle, in Achilles Tendon, Cells, Cultured (PMID 15099639)
- Ibuprofen inhibits the reaction [Streptozocin results in increased positive regulation of apoptotic process], in Neocortex (PMID 24333387)
- Ibuprofen inhibits the reaction [Streptozocin results in increased positive regulation of apoptotic process], in Hippocampus (PMID 24333387)
- Ibuprofen inhibits the reaction [Freund's Adjuvant results in increased positive regulation of cellular extravasation], in Foot, Synovial Membrane, Leukocytes (PMID 32289289)
- Ibuprofen inhibits the reaction [Carbon Tetrachloride results in increased positive regulation of collagen biosynthetic process], in Liver (PMID 21360558)
- Ibuprofen inhibits the reaction [Streptozocin results in increased positive regulation of cytosolic calcium ion concentration], in Neocortex, Synaptosomes (PMID 24333387)
- Ibuprofen inhibits the reaction [Streptozocin results in increased positive regulation of cytosolic calcium ion concentration], in Hippocampus, Synaptosomes (PMID 24333387)
- Ibuprofen inhibits the reaction [Carbon Tetrachloride results in increased positive regulation of protein import into nucleus], in Liver (PMID 21360558)
- Ibuprofen inhibits the reaction [[Carbon Tetrachloride results in increased positive regulation of protein import into nucleus] which affects the localization of RELA protein], in Liver (PMID 21360558)
- Ibuprofen inhibits the reaction [Streptozocin results in increased positive regulation of reactive oxygen species biosynthetic process], in Neocortex, Synaptosomes (PMID 24333387)
- Ibuprofen inhibits the reaction [Streptozocin results in increased positive regulation of reactive oxygen species biosynthetic process], in Hippocampus, Synaptosomes (PMID 24333387)
- Ibuprofen inhibits the reaction [Streptozocin results in decreased positive regulation of succinate dehydrogenase activity], in Neocortex, Synaptosomes, Mitochondria (PMID 24333387)
- Ibuprofen inhibits the reaction [Streptozocin results in decreased positive regulation of succinate dehydrogenase activity], in Hippocampus, Synaptosomes, Mitochondria (PMID 24333387)
- Ibuprofen inhibits the reaction [Lipopolysaccharides results in increased regulation of heart rate], in Heart (PMID 11545620)
- [Ibuprofen co-treated with Eucalyptol] inhibits the reaction [ammonium acetate results in decreased superoxide dismutase activity] (PMID 36346500)
- Ibuprofen inhibits the reaction [ammonium acetate results in decreased superoxide dismutase activity] (PMID 36346500)
- Ibuprofen results in increased vasodilation, in Blood Vessels (PMID 2113882)
